EC 1.14.19.37: acyl-CoA 5-desaturase (BRENDA)
Synonyms: acyl-CoA 5-desaturase (non-methylene-interrupted), acyl-coenzyme A C20 DELTA5-desaturase, AL10, AL21, C20 DELTA5cis-desaturase, DELTA5-desaturase
MetaCyc pathways: juniperonate biosynthesis; sciadonate biosynthesis

Pugh, E.L.; Kates, M. The dietary regulation of acyltransferase and desaturase activities in microsomal membranes of rat liver (1984), Lipids, 19, 48-55.
Organisms: Rattus norvegicus
Natural substrates and products: eicosatrienoyl-CoA + reduced acceptor + O2 -> ? + acceptor + H2O
KM: 0.006 mM for Eicosatrienoyl-CoA (at pH 7.2 and 22°C)
Localisation: microsome
Source tissue: liver
Names used: DELTA5-desaturase

Sayanova, O.; Haslam, R.; Caleron, M.; Napier, J. Cloning and characterization of unusual fatty acid desaturases from Anemone leveillei: Identification of an acyl-coenzyme A C20 DELTA5-desaturase responsible for the synthesis of sciadonic acid (2007), Plant Physiol., 144, 455-467.
Organisms: Anemone leveillei
Natural substrates and products: (11Z,14Z)-icosa-11,14-dienoyl-CoA + reduced acceptor + O2 -> (5Z,11Z,14Z)-icosa-5,11,14-trienoyl-CoA + acceptor + H2O; (11Z,14Z,17Z)-icosa-11,14,17-trienoyl-CoA + reduced acceptor + O2 -> (5Z,11Z,14Z,17Z)-icosa-5,11,14,17-tetraenoyl-CoA + acceptor + H2O
Cofactors: does not contain a cytochrome b5 domain
Function: metabolism (the enzyme is required for the synthesis of sciadonic acid and juniperonic acid)
Source tissue: seed
Cloning: expressed in Arabidopsis thaliana
Names used: acyl-coenzyme A C20 DELTA5-desaturase; AL10; AL21; C20 DELTA5cis-desaturase